Maturation of hRSV A proteins

Organism: Homo sapiens
Source: Reactome R-HSA-9828806

Human respiratory syncytial virus contains 10 genes which are translated into 11 proteins, of which 2 have translation isoforms due to use of alternative translation initiation codons. These proteins function in viral replication and host interaction. Fusion protein F, glycoprotein G, and both variants of small hydrophobic protein, SH and SHt, get glycosylated and F, G, and SH later migrate to the plasma membrane where virion assembly takes place. Matrix protein M first translocates to the nucleus and back to cytosol before serving as a scaffold at the assembly site. M2-1 is also found in the nucleus. Phosphorylations, partially transient, appear to be necessary for oligomerization and function of the SH, N, P, M, and M2-1 proteins (Gan & Torres, 2011; McLellan et al, 2013; Muniyandi et al, 2018; Anderson et al, 2021).
PMID: 34372490, 24362685, 29900500

Part of: Respiratory syncytial virus (RSV) genome replication, transcription and translation

Steps, following the curated links (steps without a link are placed after those that make their inputs):

1. Nascent F signal peptide is cleaved at ER membrane
Nascent F [endoplasmic reticulum membrane] → F0 [endoplasmic reticulum membrane] + F signal peptide [cytosol]
Catalyst: (SPC-A,SPC-C) [endoplasmic reticulum membrane], serine-type endopeptidase activity (active unit: SEC11A, SEC11C) (EC 3.4.21.-)
Human respiratory syncytial virus (hRSV) A protein F moves to the endoplasmic reticulum (ER) membrane co-translationally, which is accompanied by the cleavage of its signal peptide and release of the transmembrane fusion protein precursor (Fernie et al, 1985; Brock et al, 2005). While the responsible peptidase has not been experimentally investigated, signal peptides of human proteins are cleaved by the signal peptidase complex (SPC) located at the endoplasmic reticulum membrane. This complex, which can exist in two versions, SPC-A and SPC-C, that differ in their catalytic subunits (SEC11A in SPC-A, and SEC11C in SPC-C), is known to be involved in cleavage of signal peptides in other viruses (Liaci et al. 2021), and is a plausible candidate for the nascent F protein signal peptidase.
Where:
  (SPC-A,SPC-C) = any of SPC-A, SPC-C
  SPC-A = complex of SPCS2, SEC11A, SPCS3, SPCS1
  SPC-C = complex of SPCS2, SPCS1, SPCS3, SEC11C
PMID: 16160180, 4031826, 34388369
Follows, from another pathway: F mRNA is translated into nascent protein F (in Translation of respiratory syncytial virus mRNAs)
Next: step 2

2. F0 gets N-glycosylated
F0 [endoplasmic reticulum membrane] → N-glycan-F0 [endoplasmic reticulum-Golgi intermediate compartment membrane]
Prepro-fusion protein F0 of human respiratory syncytial virus (hRSV) is glycosylated during its passage from the endoplasmic reticulum (ER) membrane to the late Golgi membrane (Elango et al, 1985; Lambert 1988; Anderson et al, 1992; Swanson et al, 2011). Glycosylation happens at three residues N27, N70, and N500. The N500 modification is essential for the cell-cell fusion function of the F trimer (Zimmer et al, 2001).
Where:
  N-glycan-F0: with N-glycosylated residue at 27, N-glycosylated residue at 500, N-glycosylated residue at 70
PMID: 11312346, 3369089, 2987829, 1375280, 16513154, 21586636
Next: step 3

3. F0 is palmitoylated
palmitoyl CoA [cytoplasm] + N-glycan-F0 [endoplasmic reticulum-Golgi intermediate compartment membrane] → N-glycan-PALM-F0 [trans-Golgi network membrane] + CoA-SH [cytosol]
Catalyst: unknown palmitoyltransferase [endoplasmic reticulum-Golgi intermediate compartment], protein-cysteine S-palmitoyltransferase activity (EC 2.3.1.225)
Palmitoylation of prepro-fusion protein F0 of human respiratory syncytial virus (hRSV) on Cys-550 probably occurs during transport to the Golgi network as the responsible enzymes are localized in the Golgi membrane. The fatty acid is linked to cysteine via the thioester moiety. This modification does not affect F oligomerization and its significance is unknown (Arumugham et al, 1989).
Where:
  N-glycan-PALM-F0: with N-glycosylated residue at 27, N-glycosylated residue at 500, N-glycosylated residue at 70, N-palmitoyl-L-cysteine at 550
  CoA-SH = coenzyme A(4-)
PMID: 2732224
Next: step 4

4. F0 is cleaved, releasing F1, F2, F(110-136)
N-glycan-PALM-F0 [trans-Golgi network membrane] → Fusion glycoprotein F2 [trans-Golgi network membrane] + Fusion glycoprotein F1 [trans-Golgi network membrane] + F(110-136) [cytosol]
Catalyst: Furin-type peptidase [trans-Golgi network membrane], serine-type endopeptidase activity (EC 3.4.21.-)
Human respiratory syncytial virus (hRSV) A fusion protein precursor F0 is cleaved shortly before or during transit to the host cell plasma membrane, resulting in three fragments: the F subunits, F1 and F2, and the p27 peptide. At both cleavage sites, motifs typically recognized by furin-like proteases are found. The actual responsible protease is unknown. Cleavage into F1 and F2 is necessary to form the F1-F2 subunit of the F trimer, which catalyzes both virion-cell and cell-cell membrane fusion (Elango et al, 1985; Collins & Mottet, 1991; Gonzalez-Reyes et al, 2001).
Where:
  Fusion glycoprotein F2: with N-glycosylated residue at 27, N-glycosylated residue at 70
  Fusion glycoprotein F1: with N-glycosylated residue at 500, N-palmitoyl-L-cysteine at 550
  Furin-type peptidase = any of Furin
PMID: 1765771, 2987829, 11493675
Next: step 5

5. F1 binds to F2 forming the F subunit
Fusion glycoprotein F2 + Fusion glycoprotein F1 → F1:F2
Takes place in: trans-Golgi network membrane
F1 and F2 proteins of respiratory syncytial virus (RSV) interact forming a disulfide-linked dimer. Interchain disulfide bonds located at Cys37-Cys439 and Cys69-Cys212 have been shown in crystal structures of the trimeric F ectodomain in its postfusion conformation (Walsh et al, 1985; Arumugham et al, 1989; Day et al, 2006; McLellan et al, 2011).
Where:
  F1:F2 = complex of Crosslinked F1, Crosslinked F2
  Crosslinked F1: with N-glycosylated residue at 500, N-palmitoyl-L-cysteine at 550, half cystine at 439, half cystine at 212
  Crosslinked F2: with N-glycosylated residue at 27, N-glycosylated residue at 70, half cystine at 37, half cystine at 69
PMID: 2774976, 3838336, 16723026, 21613394
Next: step 6

6. F subunits form trimers at plasma membrane rafts
3 F1:F2 [trans-Golgi network membrane] → F trimer [plasma membrane]
Homotrimers of the F1-F2 conjugate form during their targeted transport from the Golgi to the plasma membrane where they associate with lipid rafts (Routledge et al, 1987; Brock et al, 2005; Fleming et al, 2006; Oomens et al, 2006; Swanson et al, 2011).
Where:
  F trimer = complex of 3 F1:F2
PMID: 16160180, 21586636, 17005642, 3553424, 16928754

7. CK2 phosphorylates nascent P
Nascent P + 2 ATP → 2 ADP + p-S232,S237-P
Takes place in: cytosol
Catalyst: Casein kinase II, protein serine/threonine kinase activity (EC 2.7.11.-)
Phosphorylation of RSV P protein at S232 and S237 was found to be essential for the transcription elongation activity of RSV polymerase complex. The modifications are catalyzed by cellular casein kinase II (CKII, CK2) (Villanueva et al, 1994; Mazumder et al, 1994; Mazumder & Barik, 1994; Sanchez-Seco et al, 1995; Barik et al, 1995; Dupuy et al, 1999; Lu et al, 2002).
Where:
  p-S232,S237-P: with O-phospho-L-serine at 232, O-phospho-L-serine at 237
  Casein kinase II = complex of 2 CSNK2B, 2 CSNK2(A1:A1/A1:A2/A2:A2)
  CSNK2(A1:A1/A1:A2/A2:A2) = any of CSNK2A1 dimer, CSNK2A2 dimer, CSNK2A1:CSNK2A2
  CSNK2A1 dimer = complex of 2 CSNK2A1
  CSNK2A2 dimer = complex of 2 CSNK2A2
  CSNK2A1:CSNK2A2 = complex of CSNK2A2, CSNK2A1
PMID: 7975205, 12368320, 10482589, 7491765, 8126452, 7975241, 7844563
Follows, from another pathway: P mRNA is translated into protein P (in Translation of respiratory syncytial virus mRNAs)
Next: step 8

8. p-S232-S237-P is further phosphorylated
p-S232,S237-P → p-P
Takes place in: cytosol
Catalyst: unknown kinase, protein serine/threonine kinase activity (EC 2.7.11.-)
Many phosphorylations of RSV P protein at several serine and threonine residues are transient, with different turnover rates. This reaction tries to capture the temporarily phosphorylated P protein species, as these modifications appear to be essential in several processes. Dephosphorylated P protein, produced in bacteria, is unable to oligomerize. Transient phosphorylation at S116, S117 and S119 seems to be necessary for homotetramerization. Transient phosphorylation at T108 affects M2-1 transcriptional activities because this modification prevents interaction between the P and M2-1 proteins. In addition, P is phosphorylated and later dephosphorylated at S54 by a lithium-sensitive kinase regulating viral uncoating. Transient phosphorylation of S156 may play a role in the stability of the RdRp complex through oligomerization, P-L interaction, or P-RNP interaction (Navarro et al, 1991; Asenjo & Villanueva, 2000; Lu et al, 2002; Asenjo et al, 2006; Asenjo et al, 2008; Beavis et al, 2021).
Where:
  p-P: with O-phospho-L-serine at 54, O-phospho-L-serine at 116, O-phospho-L-serine at 117, O-phospho-L-serine at 119, O-phospho-L-serine at 156, O-phospho-L-serine at 232, O-phospho-L-serine at 237, O-phospho-L-threonine at 108
PMID: 18706669, 34613802, 12368320, 2045795, 17098979, 10675554

9. P protein oligomerizes
4 p-P → P tetramer
Takes place in: cytosol
The P protein of the human respiratory syncytial virus oligomerizes, predominantly forming tetramers (Asenjo and Villanueva 2000; Castagné et al. 2004; Esperante et al. 2012; Cao et al. 2020) that have been suggested to represent dimers of dimers (Asenjo and Villanueva 2000). While bulk constitutive phosphorylation of the P protein in host cells does not appear to be a prerequisite for oligomerization, phosphorylation at specific sites may be necessary (Asenjo and Villanueva 2000; Castagné et al. 2004; Hengst & Kiefer, 2000; Llorente et al, 2008; Esperante et al, 2012).
Where:
  P tetramer = complex of 4 p-P
PMID: 10949949, 15166449, 18300250, 22978633, 31953395, 10675554
Follows, from another pathway: P mRNA is translated into protein P (in Translation of respiratory syncytial virus mRNAs)
Next: step 11, step 10

10. P binds to PPP1C complex
PP1 + P tetramer → P:PP1
Takes place in: cytosol
Protein P binds to the cellular phosphatase PP1 complex, which recruits it to viral inclusion bodies. Dephosphorylation of protein M2-1, which is catalyzed by a complex formed between P and the PP1 complex, is required, in a cyclic manner, for efficient viral transcription (Richard et al, 2018).
Where:
  PP1 = complex of PPP1CB, PPP1CC, PPP1CA
  P:PP1 = complex of PP1, P tetramer
PMID: 29489893
Next: step 21

11. Protein P tetramer binds protein L
L:Mg2+ + P tetramer → RdRP
Takes place in: cytosol
Protein P tetramer forms a complex with protein L, the RNA-dependent RNA polymerase of the respiratory syncytial virus (RSV). In this complex, every protein P monomer takes a distinct conformation (Gilman et al. 2019), which is likely governed by intrinsically disordered N- and C-terminal regions of the P protein (Cardone et al. 2021). Disordered regions of the P protein are compatible with weak interactions required for the processivity of the polymerase complex (Pereira et al. 2017). The complex of protein L with protein P is catalytically active, but exhibits a low processivity (Gilman et al. 2019). Besides its RNA-dependent RNA polymerase (RdRp) domain, protein L possesses two other enzymatic domains: the polyribonucleotidyltransferase (PRNTase or capping) domain, and the methyltransferase (MTase) domain. The MTase domain catalyzes cap methylation (reviewed by Fearns 2019). The RdRP and capping domains of L interact with the oligomerization domain and the C-terminal domain of the P tetramer (Cao et al. 2020). Hydrophobic residues in the C-terminus of P protein, upstream of the C-terminal N protein binding site, are involved in binding to the L protein (Sourimant et al. 2015).
Where:
  L:Mg2+ = complex of Nascent L, Mg2+
  RdRP = complex of L:Mg2+, P tetramer
PMID: 34439894, 28031463, 31672264, 31953395, 25653447, 31495574
Follows, from another pathway: L mRNA is translated into protein L (in Translation of respiratory syncytial virus mRNAs)
Next: step 22

12. Nascent G signal peptide is cleaved at ER membrane
Nascent G [endoplasmic reticulum membrane] → G signal peptide [cytosol] + G [endoplasmic reticulum membrane]
Catalyst: (SPC-A,SPC-C) [endoplasmic reticulum membrane], serine-type endopeptidase activity (active unit: SEC11A, SEC11C) (EC 3.4.21.-)
The leading 65 amino acids of nascent membrane-bound G protein variant of RSV, assumed to be the signal sequence directing it to the endoplasmic reticulum (ER) membrane, are cleaved off by an unknown enzyme (Fernie et al, 1985; Ding et al, 1987). While the responsible peptidase has not been experimentally investigated, signal peptides of human proteins are cleaved by the signal peptidase complex (SPC) located at the endoplasmic reticulum membrane. This complex, which can exist in two versions, SPC-A and SPC-C, that differ in their catalytic subunits (SEC11A in SPC-A, and SEC11C in SPC-C), is known to be involved in cleavage of signal peptides in other viruses (Liaci et al. 2021), and is a plausible candidate for the membrane-bound G protein signal peptidase.
PMID: 4031826, 3113070, 34388369
Follows, from another pathway: G mRNA is translated into membrane-bound G protein (in Translation of respiratory syncytial virus mRNAs)
Next: step 13

13. G is N-glycosylated
G [endoplasmic reticulum membrane] → N-glycan G [endoplasmic reticulum-Golgi intermediate compartment membrane]
Membrane-bound G protein gets N-glycosylated, presumably on some of its Asn residues (Lambert, 1988; McDonald et al, 2006).
Where:
  N-glycan G: with N-glycosylated residue
PMID: 3369089, 16513154
Next: step 14

14. G is palmitoylated
N-glycan G [endoplasmic reticulum-Golgi intermediate compartment membrane] + palmitoyl CoA [cytoplasm] → N-glycan-PALM-G [trans-Golgi network membrane] + CoA-SH [cytosol]
Catalyst: unknown palmitoyltransferase [endoplasmic reticulum-Golgi intermediate compartment], protein-cysteine S-palmitoyltransferase activity (EC 2.3.1.225)
Probably during transport to the Golgi network, the RSV G protein gets palmitoylated by an unknown enzyme (Collins & Mottet, 1992).
Where:
  N-glycan-PALM-G: with N-glycosylated residue, N-palmitoyl-L-cysteine
PMID: 1634876
Next: step 15

15. G is O-glycosylated
N-glycan-PALM-G → Mature G
Takes place in: trans-Golgi network membrane
Membrane-bound glycoprotein G is estimated to contain O-linked carbohydrates that account for approximately 55% of its mature weight. Manual assertion according to computational sequence analysis performed by UniProt shows >20 potentially O-glycosylated serine and threonine residues (Lambert, 1988; Wertz et al, 1989; Collins, 1990; Palomo et al, 1991; Collins & Mottet, 1992).
Where:
  Mature G: with N-glycosylated residue, N-palmitoyl-L-cysteine, O-glycosyl-L-threonine, O-glucosyl-L-serine
PMID: 3369089, 1634876, 2005433, 2677404, 2164608
Next: step 16

16. Mature G localizes to host cell plasma membrane
Mature G [trans-Golgi network membrane] → Mature G [plasma membrane]
Human respiratory syncytial virus (hRSV) glycoprotein (G) is detectable on the surface of host cells at 17 hours post-infection (Routledge et al, 1987).
PMID: 3553424

17. Nascent M2-1 binds Zn2+
Nascent M2-1 + Zn2+ → M2-1:Zn2+
Takes place in: cytosol
Protein M2-1 of human respiratory syncytial virus (hRSV) complexes with a zinc ion. This reaction is necessary for M2-1 tetramerization (Esperante et al, 2011; Esperante et al, 2013).
Where:
  M2-1:Zn2+ = complex of Nascent M2-1, Zn2+
PMID: 23984912, 21877705
Follows, from another pathway: M2 mRNA is translated into protein M2-1 (in Translation of respiratory syncytial virus mRNAs)
Next: step 18

18. Protein M2-1 forms tetramers
4 M2-1:Zn2+ → M2-1 tetramer
Takes place in: cytosol
Protein M2-1, one of the two protein products of the M2 gene of human respiratory syncytial virus (hRSV) that acts as an antiterminator/processivity factor for the RSV RNA-dependent RNA polymerase (RdRP), forms disk-like tetramers. Tetramer formation requires one zinc ion per M2-1 monomer for stability (Tran et al, 2009; Tanner et al, 2014; Molina et al, 2018; Gao et al, 2020; Esperante et al. 2012).
Where:
  M2-1 tetramer = complex of 4 M2-1:Zn2+
PMID: 19386701, 29372904, 22978633, 24434552, 32697936
Next: step 21, step 19, step 22

19. M2-1 tetramer gets phosphorylated
M2-1 tetramer → p-M2-1 tetramer
Takes place in: cytosol
Phosphorylation of M2-1 occurs at S58 and S61 residues where there are consensus sequences for phosphorylation by casein kinase I (CK1). This process is essential for the antitermination activity of M2-1 (Lambert et al, 1988; Hardy & Wertz, 2000; Cartee & Wertz, 2001; Tang et al, 2001; Tanner et al, 2014).
Where:
  p-M2-1 tetramer = complex of 4 p-M2-1:Zn2+
  p-M2-1:Zn2+ = complex of p-M2-1, Zn2+
  p-M2-1: with O-phospho-L-serine at 58, O-phospho-L-serine at 61
PMID: 29489893, 11711610, 24434552, 3339328, 10846068, 11689613
Next: step 20

20. M2-1 localizes to nucleus
p-M2-1 tetramer [cytosol] → p-M2-1 tetramer [nucleoplasm]
RSV M2-1 protein can localize to the nucleus of host cells where it is found in association with the NFkappaB subunit, RELA (Transcription factor p65, TF65). Binding to RELA in the cytosol may facilitate transport of M2-1 into the nucleus (Reimers et al, 2005).
PMID: 15629770

21. P:PP1 dephosphorylates M2-1
p-M2-1 tetramer + 8 H2O → 8 Pi + M2-1 tetramer
Takes place in: cytosol
Catalyst: P:PP1, protein serine/threonine phosphatase activity (EC 3.1.3.16)
Dephosphorylation of protein M2-1 is catalyzed by a complex formed between P and the cellular phosphatase PP1 and is required, in a cyclic manner, for efficient viral transcription (Richard et al, 2018).
PMID: 29489893

22. Protein M2-1 tetramers bind protein P tetramer
p-M2-1 tetramer + RdRP → RdRP:p-M2-1
Takes place in: cytosol
The tetramer of protein M2-1 of the human respiratory syncytial virus (RSV), which acts as an antiterminator/processivity factor for the RSV RNA-dependent RNA polymerase, is recruited to the RSV polymerase complex, consisting of catalytic subunit L and protein P tetramer, through binding to the P tetramer with 1:1 stoichiometry (Esperante et al. 2012). The P protein region between residues 100 and 120 is important for interaction with M2-1. Phosphorylation of P and M2-1 proteins is likely dispensable for the interaction (Mason et al. 2003), but phosphorylation of P protein at threonine T108 was shown to be important for its interaction with M2-1 in the context of RdRP (Asenjo et al. 2006). The interaction between M2-1 and P proteins is weak, and high-affinity RNAs can displace M2-1 from the complex, which may be important for termination of transcription (Selvaraj et al. 2018).
Where:
  RdRP:p-M2-1 = complex of p-M2-1 tetramer, RdRP
PMID: 22978633, 12970453, 17098979, 30425144
Leads on, in another pathway, to: RdRP binds hRSV nucleocapsid (in Respiratory syncytial virus genome transcription)

23. Nascent SH localizes to Golgi membrane
SH0 [endoplasmic reticulum membrane] → SH [trans-Golgi network membrane]
Human respiratory syncytial virus (hRSV) small hydrophobic protein SH accumulates in membranes of the secretory pathway, and particularly associates with lipid rafts in the Golgi membrane (Rixon et al, 2004; Triantafilou et al, 2013).
PMID: 23229815, 15105532
Follows, from another pathway: SH mRNA is translated into protein SH (in Translation of respiratory syncytial virus mRNAs)
Next: step 24

24. SH forms a pentamer
5 SH → SH pentamer
Takes place in: trans-Golgi network membrane
In membranes, SH forms a homopentameric ion channel that acts as a viroporin, inducing membrane permeability and selective transport of sodium and potassium ions (Gan et al, 2008; Carter et al, 2010; Gan et al, 2012; Li et al, 2014; Araujo et al, 2016).
Where:
  SH pentamer = complex of 5 SH
PMID: 18369195, 25100835, 20471980, 27817112, 22621926
Next: step 25
Leads on, in another pathway, to: SH pentamer transports K+ (in RSV-host interactions)

25. SH pentamer is phosphorylated
SH pentamer → p-SH pentamer
Takes place in: trans-Golgi network membrane
Catalyst: unidentified protein tyrosine kinase [cytosol], protein tyrosine kinase activity (EC 2.7.10.2)
Unknown host kinases phosphorylate the RSV small hydrophobic protein SH at one or more tyrosine residues via an MAPK p38-dependent pathway (Rixon et al, 2005).
Where:
  p-SH pentamer = complex of 5 p-SH
  p-SH: with O4'-phospho-L-tyrosine
PMID: 15659757
Next: step 26

26. SH pentamer localizes to host cell plasma membrane
p-SH pentamer [trans-Golgi network membrane] → p-SH pentamer [plasma membrane]
Small hydrophobic protein SH pentamer migrates to the host cell surface (Olmstedt & Collins, 1989; Collins & Mottet, 1993). While SH is not essential for virus replication in vitro (Karron et al, 1997; Bukreyev et al, 1997), deletion mutants are attenuated in animal models suggesting that SH contributes to RSV infectivity (Bukreyev et al, 1997; Whitehead et al, 2004).
PMID: 8336126, 2649692, 9371553, 15659757, 10074199, 9391135

27. M forms a homodimer
2 Nascent M → M dimer
Takes place in: cytosol
Protein M dimerizes (Bajorek et al. 2014; Förster et al. 2015; Trevisan et al. 2018). M dimerization does not depend on its phosphorylation status suggesting that it happens spontaneously (Bajorek et al. 2014; Trevisan et al. 2018). A potassium ion may be involved in dimer stabilization (Förster et al. 2015).
Where:
  M dimer = complex of 2 Nascent M
PMID: 24672034, 29510513, 25673702
Follows, from another pathway: M mRNA is translated into protein M (in Translation of respiratory syncytial virus mRNAs)
Next: step 28

28. M dimer localizes to nucleus
M dimer [cytosol] → M dimer [nucleoplasm]
Activated by: KPNB1 [cytosol]
Early in hRSV infection, the matrix protein localizes to the nucleus utilizing the conventional nuclear import pathway. This is dependent on the nuclear import receptor importin-beta 1 (IMPβ1, KPNB1) and the guanine nucleotide-binding protein Ran (Ghildyal et al, 2003; Ghildyal et al, 2005; Ghildyal et al, 2022).
PMID: 35887322, 16171404, 12827470
Next: step 29

29. M dimer is phosphorylated
M dimer + 2 ATP → 2 ADP + p-M dimer
Takes place in: nucleoplasm
Catalyst: Casein kinase II, protein serine/threonine kinase activity (active unit: CSN2KA dimer) (EC 2.7.11.-)
Phosphorylation of RSV matrix protein M in the nucleus is necessary for M oligomerization and export to cytosol as well as its later retention in cytosol. Modification takes place at S95 and T205 and is catalyzed by cellular casein kinase II (CKII, CK2) (Bajorek et al, 2014; Ghildyal et al, 2022).
Where:
  p-M dimer = complex of 2 Protein M
  Protein M: with O-phospho-L-serine at 95, O-phospho-L-threonine at 205
PMID: 35887322, 24672034
Next: step 30

30. M dimer gets exported from nucleus
p-M dimer [nucleoplasm] → p-M dimer [cytosol]
Activated by: XPO1 [nucleoplasm]
In order to fulfill its role as a scaffold in virus assembly, which takes place in the periplasmic region of the host cell, protein M localizes to cytosol. Nuclear export is dependent on exportin-1 (XPO1, CRM1), a component of nuclear export receptor complexes, that associates with a nuclear export signal (NES) within residues 194 to 206 of M (Ghildyal et al, 2009).
PMID: 19297465

31. NS1 (1C) localizes to nucleus
1C [cytosol] → 1C [nucleoplasm]
RSV non-structural protein 1C (NS1) localizes to the nucleus where it interacts with the host cell chromatin (Swedan et al, 2011; Pei et al, 2021).
PMID: 34644581, 21795342
Follows, from another pathway: NS1 (1C) mRNA is translated into protein NS1 (1C) (in Translation of respiratory syncytial virus mRNAs)
Leads on, in another pathway, to: NS1 (1C) binds to CREBBP (in Evasion by RSV of host interferon responses); NS1 (1C) binds to IRF3 (in Evasion by RSV of host interferon responses); NS1 (1C) binds H2BC15 (in RSV-host interactions); NS1 (1C) binds to Mediator complex (in RSV-host interactions)

32. NS1 (1C) binds to NS2 (1B)
1B + 1C → 1C:1B
Takes place in: cytosol
RSV non-structural proteins 1C (NS1) and 1B (NS2) form a heterodimer (Swedan et al, 2011).
Where:
  1C:1B = complex of 1B, 1C
PMID: 21795342
Follows, from another pathway: NS1 (1C) mRNA is translated into protein NS1 (1C) (in Translation of respiratory syncytial virus mRNAs); NS2 (1B) mRNA is translated into protein NS2 (in Translation of respiratory syncytial virus mRNAs)
Next: step 33

33. NS1:NS2 localizes to mitochondria
1C:1B [cytosol] → 1C:1B [mitochondrial matrix]
The 1C:1B (NS1:NS2) complex localizes to the mitochondrial matrix where the 1C (NS1) subunit binds to mitochondrial antiviral signaling protein (MAVS) (Swedan et al, 2011l Boyapalle et al, 2012).
PMID: 21795342, 22383950

34. Nascent N is phosphorylated
Nascent N → p-N
Takes place in: cytosol
RSV nucleoprotein N is phosphorylated at Y38 by an unknown host kinase (Asenjo et al, 2012).
Where:
  p-N: with O4'-phospho-L-tyrosine at 38
PMID: 22019509
Follows, from another pathway: N mRNA is translated into protein N (in Translation of respiratory syncytial virus mRNAs)
Next: step 35, step 36

35. Protein N forms decamers
10 p-N → Protein N decamer
Takes place in: cytosol
Human respiratory syncytial virus (hRSV) N protein predominantly forms decamers that possess a ring-like structure with ridged outer surface and smooth inner surface (MacLellan et al. 2007).
Where:
  Protein N decamer = complex of 10 p-N
PMID: 17567697
Leads on, in another pathway, to: RSV N binds PKR (in Evasion by RSV of host interferon responses); N interacts with MDA5 (in Evasion by RSV of host interferon responses); N protein coats hRSV genomic (-)ssRNA (in Assembly and release of respiratory syncytial virus (RSV) virions)

36. Protein N forms hendecamers
11 p-N → Protein N hendecamer
Takes place in: cytosol
Human respiratory syncytial virus (hRSV) N protein forms hendecamers to a lesser extent than decamers. Similar to decamers, hendecamers possess a ring-like structure with ridged outer surface and smooth inner surface, with the diameter of the ring being slightly larger than that of decamers (Bhella et al. 2002; Tran et al. 2007).
Where:
  Protein N hendecamer = complex of 11 p-N
PMID: 17170452, 12124447
Leads on, in another pathway, to: N protein coats hRSV genomic (-)ssRNA (in Assembly and release of respiratory syncytial virus (RSV) virions)

37. Nascent sG localizes to ER lumen, gets glycosylated
Gs [endoplasmic reticulum membrane] → sG signal peptide [cytosol] + Secreted glycoprotein G [endoplasmic reticulum lumen]
Catalyst: (SPC-A,SPC-C) [endoplasmic reticulum membrane], serine-type endopeptidase activity (active unit: SEC11A, SEC11C) (EC 3.4.21.-)
Soluble G protein variant sG of RSV is N- and O-glycosylated, and the leading 19 amino acids, which are assumed to be the signal sequence directing nascent sG to the endoplasmic reticulum (ER) for glycosylation (Roberts et al, 1994), are cleaved off. While the responsible peptidase has not been experimentally determined, the signal peptidase complex (SPC) located at the endoplasmic reticulum membrane is a candidate as it cleaves human protein signal peptides and is known to be involved in cleavage of signal peptides in other viruses (Liaci et al. 2021). This complex can exist in two forms, SPC-A and SPC-C, differing in their catalytic subunits (SEC11A in SPC-A, and SEC11C in SPC-C).
Where:
  Secreted glycoprotein G: with N-glycosylated residue, O-glycosyl-L-threonine
PMID: 8207828, 34388369
Follows, from another pathway: G mRNA is translated into nascent secreted G protein (in Translation of respiratory syncytial virus mRNAs)
Next: step 38

38. N-/O-glycan-sG is secreted
Secreted glycoprotein G [endoplasmic reticulum lumen] → Secreted glycoprotein G [extracellular region]
Soluble G protein is secreted in large amounts from RSV-infected cells before the first assembled virions appear on the host cell plasma membrane (Hendricks et al, 1987; Hendricks et al, 1988). The alternative initiation codon leading to sG expression is conserved in many RSV strains. There is evidence that sG binds to glycosaminoglycans presented on the surface of other cells where it presumably functions as an antigen decoy facilitating RSV evasion of antibody-mediated restriction of replication (Escribano-Romero et al, 2004; Bukreyev et al, 2008).
PMID: 3373568, 18842713, 15016875, 18611945, 3585282

39. Nascent L binds Mg2+
Nascent L + Mg2+ → L:Mg2+
Takes place in: cytosol
Protein L, the catalytic subunit of the RNA-dependent RNA polymerase (RdRp) of human respiratory syncytial virus (hRSV), complexes a magnesium ion as cofactor for its enzymatic activity (Noton et al, 2014).
PMID: 25010481
Follows, from another pathway: L mRNA is translated into protein L (in Translation of respiratory syncytial virus mRNAs)

40. NS2 (1B) forms a homodimer
2 1B → 1B dimer
Takes place in: cytosol
RSV non-structural protein 1B (NS2) dimerizes (Evans et al, 1996; Swedan et al, 2011).
Where:
  1B dimer = complex of 2 1B
PMID: 21795342, 8864205
Follows, from another pathway: NS2 (1B) mRNA is translated into protein NS2 (in Translation of respiratory syncytial virus mRNAs)

Participating genes (14): CSNK2A1, CSNK2A2, CSNK2B, FURIN, KPNB1, PPP1CA, PPP1CB, PPP1CC, SEC11A, SEC11C, SPCS1, SPCS2, SPCS3, XPO1
Human respiratory syncytial virus A2 genes: 1B, 1C, F, G, L, M, M2-1, N, P, SH